Regulon: ComK regulon
Species: Bacillus subtilis 168
Database: DBTBS 4.1
Description: Positive autoregulatory gene occupying a central position in the competence-signal-transduction network; CTF = competence transcription factor. Typically, more than one ComK binding site is found in each promoter, with distances of 8, 18, or 31 basepairs between them.
Regulator gene: competence transcription factor (CTF)
Factor type: Unique (CTF)
Consensus sequence: AAAANNNNNTTTT
Positions: relative to the transcription start

Activated targets (25):
Operon addBA
  - addB, ATP-dependent deoxyribonuclease (subunit B): SigA promoter, site TGCGGAGATAATCAGCTTTTTATA at -90:-67, Haijema BJ, et al. (1995): DB OV RG DP GS; Hamoen LW, et al. (1998): FT; SigA promoter, site ATGTGAAAAGGCCGTTTTTACCAATAG at -67:-41, Haijema BJ, et al. (1995): DB OV RG DP GS; Hamoen LW, et al. (1998): FT
  - addA, ATP-dependent deoxyribonuclease (subunit A)
Operon bdbDC
  - bdbD, thiol-disulfide oxidoreductase: SigE promoter, Meima R, et al. (2002): RG
  - bdbC, thiol-disulfide oxidoreductase
- comC, membrane prepilin peptidase: SigA promoter, site AGAATCAAAAAAAGATTCTGCCGTTTTTTT at -94:-65, Guillen N, et al. (1989): DB RG; Van Sinderen D, et al. (1994): DB RG; Van Sinderen D, et al. (1995): GS; Hamoen LW, et al. (1998): FT; SigA promoter, site TCATGTGTAAAATTGAATATTCCCAATTGG at -65:-36, Guillen N, et al. (1989): DB RG; Van Sinderen D, et al. (1994): DB RG; Van Sinderen D, et al. (1995): GS; Hamoen LW, et al. (1998): FT
Operon comEABC
  - comEA, membrane bound high-affinity DNA-binding receptor: SigA promoter, site AAACCATCGTTTCCTAAAACGATGG at -82:-58, Guillen N, et al. (1989): DB RG; Van Sinderen D, et al. (1994): DB RG; Van Sinderen D, et al. (1995): GS; Hamoen LW, et al. (1998): FT; SigA promoter, site GTTTTTTAAAATGCTTTTTTATGCTTTTG at -58:-32, Guillen N, et al. (1989): DB RG; Van Sinderen D, et al. (1994): DB RG; Van Sinderen D, et al. (1995): GS; Hamoen LW, et al. (1998): FT
Operon comFABC-yvyF-flgM-yvyG-flgKL
  - comFA, ATP-dependent helicase competence protein: SigA promoter, site ATAAGGCCAAATCTCCGTTTTTAGAGCGGA at -92:-63, Londono-Vallejo JA, et al. (1993): DB RG; Van Sinderen D, et al. (1995): GS RG OV; Hamoen LW, et al. (1998): FT; Liu J & Zuber P (1998): DB; Ogura M, et al. (2002): AR RG DB; SigA promoter, site AGATTTTTTTATATTCTTATTTTAATAGTTG at -63:-33, Londono-Vallejo JA, et al. (1993): DB RG; Van Sinderen D, et al. (1995): GS RG OV; Hamoen LW, et al. (1998): FT; Liu J & Zuber P (1998): DB; Ogura M, et al. (2002): AR RG DB
Operon comGABCDEFG-yqzE
  - comGA, membrane associated ATPase of the pilin platform for DNA competence: SigA promoter, site TCTTTTTTCTTGCCAGAAAGAATTGGTTTTTCAGCA at -104:-69, Guillen N, et al. (1989): DB RG; Roggiani M, et al. (1990): RG DB; Kong L, et al. (1993): RG DB; Kong L & Dubnau D (1994): RG DB; Van Sinderen D, et al. (1994): DB RG; Van Sinderen D, et al. (1995): GS RG OV; Msadek T, et al. (1995): Two-Component Signal Transduction, pp. 447-471: DB RG; Hahn J, et al. (1996): DB OV RG; Hamoen LW, et al. (1998): FT; Berka RM, et al. (2002): AR HM; SigA promoter, site ATATAACATCTCACAAAATCACGTTTTCCCTGTTTGAT at -69:-32, Guillen N, et al. (1989): DB RG; Roggiani M, et al. (1990): RG DB; Kong L, et al. (1993): RG DB; Kong L & Dubnau D (1994): RG DB; Van Sinderen D, et al. (1994): DB RG; Van Sinderen D, et al. (1995): GS RG OV; Msadek T, et al. (1995): Two-Component Signal Transduction, pp. 447-471: DB RG; Hahn J, et al. (1996): DB OV RG; Hamoen LW, et al. (1998): FT; Berka RM, et al. (2002): AR HM
  - comGB, membrane pilin platform component of the DNA transport machinery
  - comGC, pilin-like component of the DNA transport membrane pilin platform
  - comGD, membrane component of the DNA transport pilin platform
  - comGE, component of the DNA transport pilin platform
  - comGF, component of the DNA transport pilin platform
  - comGG, component of the DNA transport pilin platform
  - yqzE
- comK, competence transcription factor (CTF): SigA promoter, site TGAAAGTAAAATCGGTTTATTACTAGTCATTTAGTA at -118:-83, Van Sinderen D & Venema G (1994): RG OV DB; Western blot; Van Sinderen D, et al. (1995): GS; Hamoen LW, et al. (1998): FT; Berka RM, et al. (2002): AR HM; SigA promoter, site ACCATTAAATATCATTAAAAGATGATTTT at -83:-55, Van Sinderen D & Venema G (1994): RG OV DB; Western blot; Van Sinderen D, et al. (1995): GS; Hamoen LW, et al. (1998): FT; Berka RM, et al. (2002): AR HM; cspB cspB SigA Unknown 984174..984207 Downstream of cspB AAAAAGCTGTTTTGCATAAGCAAAACAGCTTTTT Hamoen LW, et al. (1998): GS DP
Operon rapH-phrH
  - rapH, response regulator aspartate phosphatase: SigA promoter, site AAAAAACAAATTGACAGGATGAAAAAACAATTTC at -75:-42, Ogura M, et al. (2002): AR RG HM DB; Hayashi K, et al. (2006): RG DB
- recA, multifunctional SOS repair factor: SigA promoter, site GCAAAAATAATATTTTCAGCA at -150:-130, Hamoen LW, et al. (2001): FT GS; Haijema BJ, et al. (1996): FT GS RG DB DP; Cheo DL, et al. (1992): DP RG; SigA promoter, site CCTAAGAAAACATGATTTCTCTGATA at -120:-95, Hamoen LW, et al. (2001): FT GS; Haijema BJ, et al. (1996): FT GS RG DB DP; Cheo DL, et al. (1992): DP RG; SigA promoter, site ACATTATGATATTTTGATAGG at -95:-75, Hamoen LW, et al. (2001): FT GS; Haijema BJ, et al. (1996): FT GS RG DB DP; Cheo DL, et al. (1992): DP RG; SigA promoter, site GAAAAAATCCGAATATGCGTT at -65:-35, Hamoen LW, et al. (2001): FT GS; Haijema BJ, et al. (1996): FT GS RG DB DP; Cheo DL, et al. (1992): DP RG; rok rok None Negative 1493641..1493661 None TGAAAAATAAAACATTTTCAG Hoa TT, et al. (2002): GS RG DB; rok rok None Negative 1493661..1493677 None GAAAATAAGGAATTTTT Hoa TT, et al. (2002): GS RG DB
Operon sbcD-yirY-yisB
  - sbcD, DNA repair exonuclease: Ogura M, et al. (2002): AR RG DB; smf smf None Positive 1682487..1682503 None AAGAACTTGTTCGAAAC Ogura M, et al. (2002): AR RG HM DB; smf smf None Positive 1682503..1682520 None CTTGTAAAACGCATTAAT Ogura M, et al. (2002): AR RG HM DB; thdF-gidAB-yyaA thdF None Positive 4212948..4212969 None CAAACTATGTTATCTTTTAGTT Ogura M, et al. (2002): AR RG HM DB; thdF-gidAB-yyaA thdF None Positive 4212926..4212948 None TTTGGCATAATAAAAATTTTTTT Ogura M, et al. (2002): AR RG HM DB; ybdK ybdK None Positive 221720..221737 None AAAATTTTCTTTTATTTA Ogura M, et al. (2002): AR RG HM DB; ybdK ybdK None Positive 221758..221776 None CCTGACAAAGGAACATTTC Ogura M, et al. (2002): AR RG HM DB
  - yirY
  - yisB
Operon yhbIJ-yhcABCDEFGHI
  - yhcE, putative integral inner membrane orphan protein: Ogura M, et al. (2002): AR RG DB
  - yhcF, putative transcriptional regulator (GntR family): Ogura M, et al. (2002): AR RG DB
  - yhcH, putative ABC transporter (ATP-binding protein): Ogura M, et al. (2002): AR RG DB; yhjCB yhjB None Positive 1120937..1120958 None AAAATAAATTTATTTATAATTC Ogura M, et al. (2002): AR RG HM DB; yhjCB yhjB None Positive 1120902..1120922 None CACTCCAAAAAATGACATGTG Ogura M, et al. (2002): AR RG HM DB
Operon yneAB-ynzC
  - yneA: Ogura M, et al. (2002): AR RG DB; yneAB-ynzC yneB None Positive 1918587..1918609 None TAAACAAAAATGATTTTATTGAA Ogura M, et al. (2002): AR RG HM DB; yneAB-ynzC yneB None Positive 1918618..1918640 None TGATAAAAATCAACTTCAAACCT Ogura M, et al. (2002): AR RG HM DB; radC radC None Positive 2862759..2862781 None AAGACAGAAGTTGCGTTTTGGTC Ogura M, et al. (2002): AR RG HM DB; radC radC None Positive 2862738..2862759 None CCCTCAGTGAAGAAGAGATTTG Ogura M, et al. (2002): AR RG HM DB; yvrPON yvrP None Positive 3415410..3415429 None ATATGACTTGATTAAAAATG Ogura M, et al. (2002): AR RG HM DB; yvrPON yvrP None Positive 3415373..3415393 None TGTATGAAAAAATCCCGGTTT Ogura M, et al. (2002): AR RG HM DB; ywpH-glcR ywpH None Positive 3740687..3740710 None AAAAGTACATATTTCTTCAAAGGA Ogura M, et al. (2002): AR RG HM DB; ywpH-glcR ywpH None Positive 3740667..3740687 None AAAAAAGCAAAAGATGTTTTT Ogura M, et al. (2002): AR RG HM DB; yyaF-rpsF-ssb-rpsR yyaF None Positive 4201054..4201070 None ATCAAAGGGATTGGCAA Ogura M, et al. (2002): AR RG HM DB; yyaF-rpsF-ssb-rpsR yyaF None Positive 4201037..4201054 None AGCTGAAAATGCTTTTTT Ogura M, et al. (2002): AR RG HM DB

Repressed targets (1):
- degR, activator of degradative enzymes (aprE, nprE, sacB) production or activity: SigD promoter, Ogura M & Tanaka T (1996): DB RG; Ogura M, et al. (1997): DB DP; nucA-nin nucA None Positive 372710..372739 None CGTATTTTGCTGAAAACAAATATTTCGATC Van Sinderen D, et al. (1995): RG DB GS; nucA-nin nucA None Positive 372686..372710 None CTGCTAAAATTACGATTTCTGCAAT Van Sinderen D, et al. (1995): RG DB GS
